EC 1.1.1.38: malate dehydrogenase (oxaloacetate-decarboxylating) (BRENDA) (part 2 of 2)

kcat:
- 0.02 s-1 for NAD+ (mutant enzyme L310R/R346A/Q401C, pH and temperature not specified in the publication); Escherichia coli [Liu 2021]
- 0.02 s-1 for NAD+ (mutant enzyme L310R/R346D/Q401C, pH and temperature not specified in the publication); Escherichia coli [Liu 2021]
- 0.06 s-1 for pyruvate (in the presence of NAD+, 20 mM Mn2+); Ascaris suum [Park 1986]
- 0.08 s-1 for NAD+ (mutant enzyme L310R/R346F/Q401C, pH and temperature not specified in the publication); Escherichia coli [Liu 2021]
- 0.08 s-1 for NAD+ (mutant enzyme L310R/R346Y/Q401C, pH and temperature not specified in the publication); Escherichia coli [Liu 2021]
- 0.09 s-1 for pyruvate (in the absence of NAD+, 20 mM Mn2+); Ascaris suum [Park 1986]
- 0.12 s-1 for nicotinamide cytosine dinucleotide (mutant enzyme L310R/R346D/Q401C, pH and temperature not specified in the publication); Escherichia coli [Liu 2021]
- 0.18 s-1 for NAD+ (mutant enzyme L310R/R346K/Q401C, pH and temperature not specified in the publication); Escherichia coli [Liu 2021]
- 0.6 s-1 for nicotinamide cytosine dinucleotide (mutant enzyme L310R, pH and temperature not specified in the publication); Escherichia coli [Liu 2021]
- 0.64 s-1 for nicotinamide cytosine dinucleotide (mutant enzyme L310R/R346Y/Q401C, pH and temperature not specified in the publication); Escherichia coli [Liu 2021]
- 0.86 s-1 for NAD+ (mutant enzyme L310R/Q401C, pH and temperature not specified in the publication); Escherichia coli [Liu 2021]
- 1.53 s-1 for nicotinamide cytosine dinucleotide (mutant enzyme L310R/R346A/Q401C, pH and temperature not specified in the publication); Escherichia coli [Liu 2021]
- 130 s-1 for L-malate (native and recombinant enzyme); Ascaris suum [Chooback 1997]
- 134.4 s-1 for (S)-malate (pH 7.2, 25°C, recombinant enzyme); Escherichia coli K-12 [Wang 2007]
- 2.69 s-1 for nicotinamide cytosine dinucleotide (mutant enzyme L310R/Q401C, pH and temperature not specified in the publication); Escherichia coli [Liu 2021]
- 26.1 s-1 for nicotinamide cytosine dinucleotide (wild type enzyme, pH and temperature not specified in the publication); Escherichia coli [Liu 2021]
- 28 s-1 for oxaloacetate (in the absence of NAD+, 20 mM Mn2+); Ascaris suum [Park 1986]
- 3.38 s-1 for nicotinamide cytosine dinucleotide (mutant enzyme L310R/R346K/Q401C, pH and temperature not specified in the publication); Escherichia coli [Liu 2021]
- 30 s-1 for oxaloacetate (in the presence of NAD+, 20 mM Mn2+); Ascaris suum [Park 1986]
- 43 s-1 for (S)-malate (pH 7.4, 30°C, recombinant wild-type enzyme); Homo sapiens [Hsieh 2014]
- 5 s-1 for (S)-malate (pH 7.4, 30°C, recombinant mutant K57S/E59N/K73E/D102S with or without 5 mM fumarate); Homo sapiens [Hsieh 2014]
- 5.6 s-1 for NAD+ (mutant enzyme L310R, pH and temperature not specified in the publication); Escherichia coli [Liu 2021]
- 55 s-1 for (S)-malate (pH 7.4, 30°C, recombinant wild-type enzyme with 5 mM fumarate); Homo sapiens [Hsieh 2014]
- 57.3 s-1 for NAD+ (wild type enzyme, pH and temperature not specified in the publication); Escherichia coli [Liu 2021]
- 9.33 s-1 for nicotinamide cytosine dinucleotide (mutant enzyme L310R/R346F/Q401C, pH and temperature not specified in the publication); Escherichia coli [Liu 2021]

kcat/KM:
- 0.02 mM-1 s-1 for NAD+ (mutant enzyme L310R/R346F/Q401C, pH and temperature not specified in the publication); Escherichia coli [Liu 2021]
- 0.02 mM-1 s-1 for nicotinamide cytosine dinucleotide (mutant enzyme L310R/R346D/Q401C, pH and temperature not specified in the publication); Escherichia coli [Liu 2021]
- 0.03 mM-1 s-1 for NAD+ (mutant enzyme L310R/R346D/Q401C, pH and temperature not specified in the publication); Escherichia coli [Liu 2021]
- 0.05 mM-1 s-1 for NAD+ (mutant enzyme L310R/Q401C, pH and temperature not specified in the publication); Escherichia coli [Liu 2021]
- 0.07 mM-1 s-1 for NAD+ (mutant enzyme L310R/R346Y/Q401C, pH and temperature not specified in the publication); Escherichia coli [Liu 2021]
- 0.08 mM-1 s-1 for NAD+ (mutant enzyme L310R/R346K/Q401C, pH and temperature not specified in the publication); Escherichia coli [Liu 2021]
- 0.22 mM-1 s-1 for NAD+ (mutant enzyme L310R/R346A/Q401C, pH and temperature not specified in the publication); Escherichia coli [Liu 2021]
- 0.31 mM-1 s-1 for nicotinamide cytosine dinucleotide (mutant enzyme L310R/R346A/Q401C, pH and temperature not specified in the publication); Escherichia coli [Liu 2021]
- 0.9 mM-1 s-1 for NAD+ (mutant enzyme L310R, pH and temperature not specified in the publication); Escherichia coli [Liu 2021]
- 0.91 mM-1 s-1 for nicotinamide cytosine dinucleotide (mutant enzyme L310R/R346F/Q401C, pH and temperature not specified in the publication); Escherichia coli [Liu 2021]
- 169.9 mM-1 s-1 for nicotinamide cytosine dinucleotide (mutant enzyme L310R, pH and temperature not specified in the publication); Escherichia coli [Liu 2021]
- 2.21 mM-1 s-1 for nicotinamide cytosine dinucleotide (mutant enzyme L310R/R346Y/Q401C, pH and temperature not specified in the publication); Escherichia coli [Liu 2021]
- 2.8 mM-1 s-1 for nicotinamide cytosine dinucleotide (wild type enzyme, pH and temperature not specified in the publication); Escherichia coli [Liu 2021]
- 20.69 mM-1 s-1 for nicotinamide cytosine dinucleotide (mutant enzyme L310R/Q401C, pH and temperature not specified in the publication); Escherichia coli [Liu 2021]
- 214.8 mM-1 s-1 for NAD+ (wild type enzyme, pH and temperature not specified in the publication); Escherichia coli [Liu 2021]
- 7.68 mM-1 s-1 for nicotinamide cytosine dinucleotide (mutant enzyme L310R/R346K/Q401C, pH and temperature not specified in the publication); Escherichia coli [Liu 2021]

Specific activity:
- 0.017 µmol/min/mg (water stress plants at daytime or at nighttime); Portulaca oleracea [Lara 2004]
- 0.036 µmol/min/mg (control plants at daytime); Portulaca oleracea [Lara 2004]
- 0.07 µmol/min/mg (pyruvate reduction); Escherichia coli [Yamaguchi 1979]
- 0.076 µmol/min/mg; Sinorhizobium meliloti [Driscoll 1993]
- 0.107 µmol/min/mg (control plants at nighttime); Portulaca oleracea [Lara 2004]
- 0.2 µmol/min/mg; Saccharomyces cerevisiae [Fuck 1973]
- 0.46 µmol/min/mg (below, extract from leaves under continuous light conditions); Amaranthus cruentus [Sawada 2002]
- 0.545 µmol/min/mg; Sinorhizobium meliloti [Driscoll 1997]
- 0.58 µmol/min/mg (below, leaf extract); Amaranthus cruentus [Sawada 2002]
- 1.7 µmol/min/mg (oxaloacetate reduction); Escherichia coli [Yamaguchi 1979]
- 17.5 µmol/min/mg; Leuconostoc mesenteroides [Schutz 1973]
- 170 µmol/min/mg; Lactiplantibacillus plantarum [Schutz 1973]
- 177 µmol/min/mg; Escherichia coli W [Yamaguchi M.; Tokushige 1973]
- 2.3 µmol/min/mg; Escherichia coli B [Iwakura 1978]
- 30 µmol/min/mg; Erwinia aroidea [Iwakura 1978]
- 32 µmol/min/mg; Ascaris suum, Klebsiella aerogenes [Karsten 1994, Iwakura 1978]
- 35 µmol/min/mg; Ascaris suum [Park 1986]
- 38.5 µmol/min/mg (recombinant enzyme); Ascaris suum [Chooback 1997]
- 3900 µmol/min/mg; Lactiplantibacillus plantarum [Kaufman 1951]
- 5.5 µmol/min/mg; Klebsiella aerogenes [Iwakura 1978]
- 65 µmol/min/mg; Agrobacterium tumefaciens [Iwakura 1978]
- 7 µmol/min/mg; Clostridium tetanomorphum [Iwakura 1978]
- 70 µmol/min/mg; Proteus vulgaris [Iwakura 1978]
- 8.1 µmol/min/mg; Escherichia coli W [Iwakura 1978]
- 9 µmol/min/mg; Escherichia coli K-12 [Iwakura 1978]
- 93 µmol/min/mg; Citrobacter freundii [Iwakura 1978]

Function:
- the molecular basis for the different allosteric properties and quaternary structural stability of m-NAD(P)-ME, EC 1.1.1.38 and c-NADP-ME, EC 1.1.1.40. The structural features near the fumarate binding site and the dimer interface are highly related to the quaternary structural stability of c-NADP-ME and m-NAD(P)-ME. Lys57 plays functional roles in both the allosteric regulation and the subunit-subunit interaction of humanm-NAD(P)-ME; Homo sapiens [Hsieh 2014]
- malfunction (enzyme inactivation improves the anaerobic production of four-carbon dicarboxylic acids by recombinant Escherichia coli strains expressing oxaloacetate-forming pyruvate carboxylase); Escherichia coli [Skorokhodova 2018]
- malfunction (knockdown of ME2 does not inhibit insulin release stimulated by glucose, pyruvate or 2-aminobicyclo [2,2,1]heptane-2-carboxylic acid-plus-glutamine); Rattus norvegicus [Hasan 2015]
- malfunction (knockdown of isoform Me2 markedly reduces the glycolytic flux and impairs osteoblast proliferation and differentiation); Mus musculus [Lee 2020]
- metabolism (isoform Me2 funnels glucose carbons into malate-aspartate shuttle to sustain glycolysis); Mus musculus [Lee 2020]
- physiological function (the mitochondrial malic enzyme isoform Me2 functionally couples the mitochondria with aerobic glycolysis in osteoblasts); Mus musculus [Lee 2020]

Localisation:
- no activity in chloroplasts and nuclei; Portulaca oleracea [Lara 2004]
- cytosol; Portulaca oleracea, Homo sapiens [Lara 2004, Hsieh 2014]
- mitochondrion; Ascaris suum, Zea mays, Digitaria sanguinalis, Megathyrsus maximus, Panicum miliaceum, Eleusine indica, Eriochloa borumensis, Rattus norvegicus, Portulaca oleracea, Homo sapiens, Mus musculus [Chooback 1997, Karsten 1994, Rhathnam 1978, Landsperger 1976, Sauer 1973, Lara 2004, Aktas 2008, MacDonald 2009, Hasan 2015, Lee 2020]

Source tissue:
- adrenal cortex; Rattus norvegicus [Sauer 1973]
- bacteroid (enzyme is necessary for symbiotic N2-fixation in alfalfa nodules); Sinorhizobium meliloti [Driscoll 1993]
- INS-1 832/13 cell; Rattus norvegicus [MacDonald 2009, Hasan 2015]
- insulinoma cell; Rattus norvegicus, Homo sapiens, Mus musculus [MacDonald 2009, Hasan 2015]
- leaf; Amaranthus cruentus, Portulaca oleracea [Sawada 2002, Lara 2004]
- liver; Rattus norvegicus [Sauer 1973]
- osteoblast; Mus musculus [Lee 2020]
- pancreas; Rattus norvegicus [Hasan 2015]
- pancreatic islet; Rattus norvegicus, Homo sapiens, Mus musculus [MacDonald 2009]
- plant; Portulaca oleracea [Lara 2004]

Variants:
- generation of Me2 single and double knockdown cell lines, thereby generating cel lines Me22124(H)/Me22124(P) and Me22124(H)/Me2-654(P), overview. Me2 mRNA and ME2 enzyme activity are drastically reduced in the double-knockdown cell lines Me2-2124(H)/Me2-2124(P) and Me2-2124(H)/Me2-456(P). Me3 mRNA is slightly reduced in these two cell lines, whereas Me1 mRNA and ME1 enzyme activity are not affected. Resident siRNA might interfere with the expression of the siRNA expressed from the second vector. Knockdown of isozyme ME3, EC 1.1.1.40, but not ME1 or ME2 (both EC 1.1.1.39) alone or together, inhibits insulin release stimulated by glucose, pyruvate or 2-aminobicyclo [2,2,1]heptane-2-carboxylic acid-plus-glutamine; Rattus norvegicus [Hasan 2015]
- G444A (inactive enzyme); Schizosaccharomyces pombe [Viljoen 1998]
- K57S/E59N/K73E/D102S (site-directed mutagenesis); Homo sapiens [Hsieh 2014]
- L310R (the mutant strongly prefers nicotinamide cytosine dinucleotide as cofactor over NAD+); Escherichia coli [Liu 2021]
- L310R/Q401C (the mutant prefers nicotinamide cytosine dinucleotide as cofactor over NAD+); Escherichia coli [Liu 2021]
- L310R/Q401C (the mutant strongly prefers nicotinamide cytosine dinucleotide as cofactor over NAD+); Escherichia coli [Liu 2021]
- L310R/R346A/Q401C (the mutant prefers nicotinamide cytosine dinucleotide as cofactor over NAD+); Escherichia coli [Liu 2021]
- L310R/R346D/Q401C (the mutant prefers nicotinamide cytosine dinucleotide as cofactor over NAD+); Escherichia coli [Liu 2021]
- L310R/R346F/Q401C (the mutant strongly prefers nicotinamide cytosine dinucleotide as cofactor over NAD+); Escherichia coli [Liu 2021]
- L310R/R346K/Q401C (the mutant strongly prefers nicotinamide cytosine dinucleotide as cofactor over NAD+); Escherichia coli [Liu 2021]
- L310R/R346Y/Q401C (the mutant strongly prefers nicotinamide cytosine dinucleotide as cofactor over NAD+); Escherichia coli [Liu 2021]
- N434A (with N434A, the interaction of the residue with malate is lost, causing the malate to reorient itself, leading to a slower decarboxylation step); Ascaris suum [Aktas 2008]
- N479Q (the Kmalate value for the N479Q mutant enzyme increases by 2.2fold compared to the wild type enzyme, the KNAD value for the N479Q mutant enzyme increases by 1.1fold compared to the wild type enzyme); Ascaris suum [Aktas 2008]
- N479S (the Kmalate value for the N479Q mutant enzyme increases by 2.1fold compared to the wild type enzyme, the KNAD value for the N479Q mutant enzyme increases by 1.8fold compared to the wild type enzyme); Ascaris suum [Aktas 2008]
- S433A (the KNAD value for the S433A mutant enzyme increases by 80fold compared to the wild type enzyme, indicating that this residue provides significant binding affinity for the dinucleotide); Ascaris suum [Aktas 2008]

Subunits:
- dimer and tetramer; Homo sapiens [Hsieh 2014]
- oligomer (x * 65000, recombinant His6-tagged enzyme, SDS-PAGE, monomer, homotetramer, and homooctamer enzyme fomrs exist in solution); Escherichia coli K-12 [Wang 2007]

Molecular weight:
- 140000 Da (gel filtration); Klebsiella aerogenes [Iwakura 1978]
- 180000 Da (gel filtration); Proteus vulgaris [Iwakura 1978]
- 190000 Da (gel filtration); Citrobacter freundii [Iwakura 1978]
- 198000 Da (low speed sedimentation equilibrium); Escherichia coli W [Yamaguchi M.; Tokushige 1973]
- 200000 Da (gel filtration); Erwinia aroidea, Escherichia coli B [Iwakura 1978]
- 203000 Da (sucrose density gradient centrifugation); Escherichia coli W [Yamaguchi M.; Tokushige 1973]
- 220000 Da; Escherichia coli W [Iwakura 1978]
- 220000 Da (gel filtration); Escherichia coli K-12, Escherichia coli B [Iwakura 1978]
- 240000 Da (gel filtration); Klebsiella aerogenes [Iwakura 1978]
- 260000 Da (tetrameric recombinant His6-tagged enzyme, native PAGE); Escherichia coli K-12 [Wang 2007]
- 500000 Da (octameric recombinant His6-tagged enzyme, native PAGE); Escherichia coli K-12 [Wang 2007]
- 580000 Da (gel filtration); Agrobacterium tumefaciens [Iwakura 1978]
- 65000 Da (monomeric recombinant His6-tagged enzyme, native PAGE); Escherichia coli K-12 [Wang 2007]
- 84000 Da (gel filtration); Clostridium tetanomorphum [Iwakura 1978]

pH optimum:
- 4 (oxaloacetate reduction); Escherichia coli [Yamaguchi 1979]
- 5 (pyruvate reduction); Escherichia coli [Yamaguchi 1979]
- 7 (assay at); Escherichia coli [Hou 2011]
- 7.2 (0.3 mM L-malate); Escherichia coli W [Yamaguchi 1974]
- 7.2 (recombinant His6-tagged enzyme); Escherichia coli K-12 [Wang 2007]
- 7.2 (with increasing substrate concentrations pH optimum is shifted towards higher pH values); Escherichia coli W [Yamaguchi M.; Tokushige 1973]
- 7.3 (assay at); Portulaca oleracea [Lara 2004]
- 7.3-7.6; Zea mays, Digitaria sanguinalis, Megathyrsus maximus, Panicum miliaceum, Eleusine indica, Eriochloa borumensis [Rhathnam 1978]
- 7.4; Escherichia coli [Milne 1979]
- 7.4 (assay at); Homo sapiens [Hsieh 2014]
- 7.5; Saccharomyces cerevisiae [Fuck 1973]
- 7.5 (assay at); Rattus norvegicus [Hasan 2015]
- 7.6 (0.3 mM L-malate, in the presence of 2 mM L-aspartate); Escherichia coli W [Yamaguchi 1974]
- 7.6 (assay at); Amaranthus cruentus [Sawada 2002]
- 7.8; Sinorhizobium meliloti [Driscoll 1997]

pH range:
- 6.9-8 (over 70% of maximal activity within this range); Escherichia coli K-12 [Wang 2007]

Temperature optimum:
- 25 °C (assay at); Amaranthus cruentus, Escherichia coli K-12 [Sawada 2002, Wang 2007]
- 30 °C (assay at); Portulaca oleracea, Homo sapiens [Lara 2004, Hsieh 2014]
- 37 °C (assay at); Escherichia coli [Hou 2011]

Thermal stability:
- 50 °C (22% activity left after 4 min, 80% activity left in the presence of 10 mM L-aspartate and 1 mM MnCl2, 78% activity left in the presence of 0.7 mM CoA); Escherichia coli W [Yamaguchi 1974]

Storage:
- -20°C, 15 mM triethanolamine-maleate, pH 7.5, 1 mM EDTA, 10 mM dithiotreitol, 5% glycerol, several months, no loss of activity; Ascaris suum [Park 1986]
- 4°C, 50 mM Tris-HCl, pH 7.4, 1 mM EDTA, 10 mM 2-mercaptoethanol, 10 mM MgCl2, 5 mM L-aspartate, 2 months, 10% activity lost; Escherichia coli W [Yamaguchi M.; Tokushige 1973]
- 4°C, 50 mM Tris-HCl, pH 7.4, 1 mM EDTA, 10 mM 2-mercaptoethanol, 2 months, 15% activity lost; Escherichia coli W [Yamaguchi M.; Tokushige 1973]
- 4°C, 50 mM Tris-HCl, pH 7.4, 1 month, 90% activity lost; Escherichia coli W [Yamaguchi M.; Tokushige 1973]

Oxidation stability:
- enzyme is reversibly inhibited by air oxidation, activity is completely restored in 30 min by the addition of 2 mM dithiotreitol; Escherichia coli W [Yamaguchi M.; Tokushige 1973]

Cloning:
- expressed in Escherichia coli; Ascaris suum [Chooback 1997]
- expression of His6-tagged enzyme in strain BL21(DE3) as mainly soluble protein; Escherichia coli K-12 [Wang 2007]
- gene ME2, quantitative RT-PCR expression analysis of isozymes Me1, Me2, and Me3 in wild-type strain and mutant Me2 strains; Rattus norvegicus [Hasan 2015]
- overexpressed in Escherichia coli; Sinorhizobium meliloti [Driscoll 1997]
- recombinant expression of C-terminally His6-tagged enzyme in Escherichia coli strain BL21(DE3); Homo sapiens [Hsieh 2014]

Purification:
- 38-40°c treatment, ammonium sulfate, protamine sulfate precipitation, calcium phosphate gel, ammonium sulfate; Lactiplantibacillus plantarum [Kaufman 1951]
- ammonium sulfate, DEAE-cellulose, Blue-B agarose, Orange-A agarose; Ascaris suum [Karsten 1994]
- DEAE Sepharose CL-6B column chromatography, and Q Sepharose column chromatography; Brevundimonas diminuta [Zheng 2009]
- MnCl2 precipitation, protaminsulfate precipitation, Sephadex G-25, hydroxylapatite; Leuconostoc mesenteroides [Schutz 1973]
- MnCl2 precipitation, protaminsulfate precipitation, Sephadex G-25, Sephadex G-200, hydroxylapatite; Lactiplantibacillus plantarum [Schutz 1973]
- protamine sulfate precipitation, ammonium sulfate precipitation, DEAE-cellulose; Saccharomyces cerevisiae [Fuck 1973]
- recombinant C-terminally His6-tagged enzyme from Escherichia coli strain BL21(DE3) by nickel affinity chromatography, dialysis, and ultrafiltration; Homo sapiens [Hsieh 2014]
- recombinant His6-tagged enzyme from strain BL21(DE3) by nickel affinity chromatography and ultrafiltration to 95% purity; Escherichia coli K-12 [Wang 2007]
- streptomycin sulfate ammonium sulfate, Phenyl-sepharose, Orange-A-Sepharose; Ascaris suum [Chooback 1997]
- streptomycin, ammonium sulfate, heat treatment, acid treatment, calcium phosphate gel, DEAE-sephadex, hydroxylapatite, Sepharose 6B; Escherichia coli W [Yamaguchi M.; Tokushige 1973]

Names used:
- m-NAD(P)-ME; Homo sapiens [Hsieh 2014]
- maeA; Escherichia coli [Skorokhodova 2018]
- malic enzyme; Brevundimonas diminuta, Escherichia coli [Zheng 2009, Liu 2021]
- malic enzyme 2; Mus musculus [Lee 2020]
- ME2; Rattus norvegicus [Hasan 2015]
- ME2 (mitochondrial NAD-dependent isoform of malic enzyme); Mus musculus [Lee 2020]
- MHD; Ascaris suum [Aktas 2008]
- mitochondrial malic enzyme ME2; Rattus norvegicus, Homo sapiens, Mus musculus [MacDonald 2009]
- mitochondrial NAD(P) malic enzyme; Rattus norvegicus [Hasan 2015]
- mitochondrial NAD(P) malic enzyme ME2; Rattus norvegicus, Homo sapiens, Mus musculus [MacDonald 2009]
- mitochondrial NAD(P)+-dependent malic enzyme; Homo sapiens [Hsieh 2014]
- mitochondrial NAD-malic enzyme; Ascaris suum [Aktas 2008]
- NAD+-dependent malic enzyme; Escherichia coli K-12 [Wang 2007]
- NAD-dependent ME; Escherichia coli [Hou 2011]
- NAD-malic enzyme; Portulaca oleracea, Escherichia coli K-12 [Lara 2004, Wang 2007]
- NAD-ME; Escherichia coli K-12, Escherichia coli [Wang 2007, Hou 2011, Skorokhodova 2018]
- NADH-dependent malic enzyme; Escherichia coli [Skorokhodova 2018]

References:
[Driscoll 1997] Driscoll, B.T.; Finan, T.M. Properties of NAD+ and NADP+-depemndent malic enzymes of Rhizobium (Sinorhizobium) meliloti and differential expression of their genes in nitrogen-fixing bacteroids (1997), Microbiology, 143, 489-498.
[Chooback 1997] Chooback, L.; Karsten, W.E.; Kulkarni, G.; Nalabolu, S.R.; Harris, B.G.; Cook, P.F. Expression, purification, and characterization of the recombinant NAD-malic renzyme from Ascaris suum (1997), Protein Expr. Purif., 10, 51-54.
[Viljoen 1998] Viljoen, M.; van der Merwe, M.; Subden, R.E.; van Vuuren, H.J.J. Mutation of Gly-444 inactivates the S. pombe malic enzyme (1998), FEMS Microbiol. Lett., 167, 157-162.
[Karsten 1994] Karsten, W.E.; Cook, P.F. Stepwise versus concerted oxidative decarboxylation catalyzed by malic enzyme: a reinvestigation (1994), Biochemistry, 33, 2096-2103.
[Driscoll 1993] Driscoll, B.T.; Finan, T.M. NAD+-dependent malic enzyme of Rhizobium meliloti is required for symbiotic nitrogen fixation (1993), Mol. Microbiol., 7, 865-873.
[Park 1986] Park, S-H.; Harris, B.G.; Cook, P.F. pH Dependence of kinetic parameters for oxalacetate decarboxylation and pyruvate reduction reactions catalyzed by malic enzyme (1986), Biochemistry, 25, 3752-3759.
[Yamaguchi 1979] Yamaguchi, M. Studies on regulatory functions of malic enzymes. IV. Effects of sulfhydryl group modification on the catalytic function of NAD-linked malic enzyme from Escherichia coli (1979), J. Biochem., 86, 325-333.
[Milne 1979] Milne, J.A.; Cook, R.A. Role of metal cofactors in enzyme regulation. Differences in the regulatory properties of the Escherichia coli nicotinamide adenine dinucleotide specific malic enzyme depending on whether Mg2+ or Mn2+ serves as divalent cation (1979), Biochemistry, 18, 3605-3610.
[Rhathnam 1978] Rhathnam, C.K.M. Studies with isolated bundle sheath mitochondria. Evidence for NAD-malic enzyme-catalyzed decarboxylation of C4 acids in species representing the three C4 metabolic subtypes (1978), FEBS Lett., 96, 367-372.
[Iwakura 1978] Iwakura, M.; Tokushige, M.; Katsuki, H.; Muramatsu, S. Studies on regulatory functions of malic enzymes. V. Comparative studies of malic enzymes in bacteria (1978), J. Biochem., 83, 1387-1394.
[Landsperger 1976] Landsperger, W.J.; Harris, B.G. NAD+-malic enzyme. Regulatory properties of the enzyme from Ascaris suum (1976), J. Biol. Chem., 251, 3599-3602.
[Yamaguchi 1974] Yamaguchi, M.; Tokushige, M.; Takeo, K.; Katsuki, H. Studies on the regulatory functions of malic enzymes: III. Regulatory effects of L-aspartate, Coenzyme A, and divalent metal ions on NAD-linked malic enzyme from Escherichia coli (1974), J. Biochem., 76, 1259-1268.
[Schutz 1973] Schutz, M.; Radler, F. Das "Malatenzym" von Lactobacillus plantarum und Leuconostoc mesenteroides (1973), Arch. Mikrobiol., 91, 183-202.
[Fuck 1973] Fuck, E.; Stärk, G.; Radler, F. -pfelsäurestoffwechsel bei Saccharomyces II. Anreicherung und Eigenschaften eines Malatenzymes (1973), Arch. Mikrobiol., 89, 223-231.
[Yamaguchi M.; Tokushige 1973] Yamaguchi M.; Tokushige, M.; Katsuki, H. Studies on regulatory functions of malic enzymes II. Purification and molecular properties of nicotinamide adenine dinucleotide-linked malic enzyme from Escherichia coli (1973), J. Biochem., 73, 169-180.
[Sauer 1973] Sauer, L.A. An NAD- and NADP-dependent malic enzyme with regulatory properties in rat liver and adrenal cortex mitochondrial fractions (1973), Biochem. Biophys. Res. Commun., 50, 524-531.
[Kaufman 1951] Kaufman, S.; Korkes, S.; del Campillo, A. Biosynthesis of dicarboxylic acids by carbon dioxide filtration V. Further study of the "malic" enzyme of Lactobacillus arabinosus (1951), J. Biol. Chem., 192, 301-312.
[Sawada 2002] Sawada, S.; Sakamoto, T.; Sato, M.; Kasai, M.; Usuda, H. Photosynthesis with single-rooted Amaranthus leaves. II. Regulation of ribulose-1,5-bisphosphate carboxylase, phosphoenolpyruvate carboxylase, NAD-malic enzyme and NAD-malate dehydrogenase and coordination between PCR and C4 photosynthetic metabolism in response to changes in the source-sink balance (2002), Plant Cell Physiol., 43, 1293-1301.
[Lara 2004] Lara, M.V.; Drincovich, M.F.; Andreo, C.S. Induction of a crassulacean acid-like metabolism in the C(4) succulent plant, Portulaca oleracea L: study of enzymes involved in carbon fixation and carbohydrate metabolism (2004), Plant Cell Physiol., 45, 618-626.
[Aktas 2008] Aktas, D.F.; Cook, P.F. Proper positioning of the nicotinamide ring is crucial for the Ascaris suum malic enzyme reaction (2008), Biochemistry, 47, 2539-2546.
[Wang 2007] Wang, J.; Tan, H.; Zhao, Z.K. Over-expression, purification, and characterization of recombinant NAD-malic enzyme from Escherichia coli K12 (2007), Protein Expr. Purif., 53, 97-103.
[MacDonald 2009] MacDonald, M.J.; Longacre, M.J.; Kendrick, M.A. Mitochondrial malic enzyme (ME2) in pancreatic islets of the human, rat and mouse and clonal insulinoma cells (2009), Arch. Biochem. Biophys., 488, 100-104.
[Zheng 2009] Zheng, H.; Ohno, Y.; Nakamori, T.; Suye, S. Production of L-malic acid with fixation of HCO3(-) by malic enzyme-catalyzed reaction based on regeneration of coenzyme on electrode modified by layer-by-layer self-assembly method (2009), J. Biosci. Bioeng., 107, 16-20.
[Hou 2011] Hou, S.; Liu, W.; Ji, D.; Zhao, Z.K. Efficient synthesis of triazole moiety-containing nucleotide analogs and their inhibitory effects on a malic enzyme (2011), Bioorg. Med. Chem. Lett., 21, 1667-1669.
[Hsieh 2014] Hsieh, J.; Li, S.; Chen, M.; Yang, P.; Chen, H.; Chan, N.; Liu, J.; Hung, H. Structural characteristics of the nonallosteric human cytosolic malic enzyme (2014), Biochim. Biophys. Acta, 1844, 1773-1783.
[Hasan 2015] Hasan, N.M.; Longacre, M.J.; Stoker, S.W.; Kendrick, M.A.; MacDonald, M.J. Mitochondrial malic enzyme 3 is important for insulin secretion in pancreatic beta-cells (2015), Mol. Endocrinol., 29, 396-410.
[Skorokhodova 2018] Skorokhodova, A.; Gulevich, A.; Debabov, V. Inactivation of malic enzymes improves the anaerobic production of four-carbon dicarboxylic acids by recombinant Escherichia coli strains expressing pyruvate carboxylase (2018), Appl. Biochem. Microbiol., 54, 849-854 .
[Lee 2020] Lee, W.; Ji, X.; Nissim, I.; Long, F. Malic enzyme couples mitochondria with aero32905773bic glycolysis in osteoblasts (2020), Cell Rep., 32, 108108 .
[Liu 2021] Liu, Y.; Guo, X.; Liu, W.; Wang, J.; Zhao, Z.K. Structural insights into malic enzyme variants favoring a non-natural redox cofactor (2021), ChemBioChem, 22, 1765-1768 .